Organism: Homo sapiens

Regulation collected from pathway and interaction resources:
1. FOXP3 (Forkhead box protein P3) regulates transcription of [this gene product] [HTRIdb; PMID 20554955]

Intercellular roles and location: intracellular, transmembrane

Target: B3GNT9
Identifier: Q6UX72
Protein name: UDP-GlcNAc:betaGal beta-1,3-N-acetylglucosaminyltransferase 9